# References for The Plasma Membrane Repair (PMR) Family (TC 8.A.210)

Alves, S., J.M. Pereira, R.L. Mayer, A.D.A. Gonçalves, F. Impens, D. Cabanes, and S. Sousa. (2022). Cells Responding to Closely Related Cholesterol-Dependent Cytolysins Release Extracellular Vesicles with a Common Proteomic Content Including Membrane Repair Proteins. Toxins (Basel) 15:.